MNXR151893: 12-HPETE hydroxymutase

Reaction: (12S)-hydroperoxy-(5Z,8Z,10E,14Z)-eicosatetraenoate (MNXM1368929) = (5Z,9E,14Z)-(8xi,11R,12S)-11,12-epoxy-8-hydroxyicosa-5,9,14-trienoate (MNXM739666)
Mass and charge balanced.
Compounds:
- (12S)-hydroperoxy-(5Z,8Z,10E,14Z)-eicosatetraenoate (MNXM1368929; chebi:57444), C20H31O4, charge -1, SMILES CCCCC/C=C\C[C@@H](/C=C/C=C\C/C=C\CCCC(=O)[O-])OO
- (5Z,9E,14Z)-(8xi,11R,12S)-11,12-epoxy-8-hydroxyicosa-5,9,14-trienoate (MNXM739666; chebi:57449), C20H31O4, charge -1, SMILES CCCCC/C=C\C[C@@H]1O[C@@H]1/C=C/C(O)C/C=C\CCCC(=O)[O-]
EC numbers: 5.4.4.-

The same reaction in each source database:
- ModelSEED rxn04845 (12-HPETE hydroxymutase; R07039): 12(S)-HPETE = Hepoxilin A3
- VMH HMR_1048: 12-Hydroperoxyeicosa-5,8,10,14-tetraenoate => (5Z,9E,14Z)-(8xi,11R,12S)-11,12-epoxy-8-hydroxyicosa-5,9,14-trienoate
- VMH HMR_1049: 12-Hydroperoxyeicosa-5,8,10,14-tetraenoate => (5Z,9E,14Z)-(8xi,11R,12S)-11,12-epoxy-8-hydroxyicosa-5,9,14-trienoate
- VMH RE3520C: 12-Hydroperoxyeicosa-5,8,10,14-tetraenoate => (5Z,9E,14Z)-(8xi,11R,12S)-11,12-epoxy-8-hydroxyicosa-5,9,14-trienoate
- VMH RE3520E: 12-Hydroperoxyeicosa-5,8,10,14-tetraenoate => (5Z,9E,14Z)-(8xi,11R,12S)-11,12-epoxy-8-hydroxyicosa-5,9,14-trienoate
- VMH RE3520M: 12-Hydroperoxyeicosa-5,8,10,14-tetraenoate => (5Z,9E,14Z)-(8xi,11R,12S)-11,12-epoxy-8-hydroxyicosa-5,9,14-trienoate
- VMH RE3520N: 12-Hydroperoxyeicosa-5,8,10,14-tetraenoate => (5Z,9E,14Z)-(8xi,11R,12S)-11,12-epoxy-8-hydroxyicosa-5,9,14-trienoate
